MNXR187577: reaction in the MetaNetX namespace

Reaction: a carotenoid beta-end group + 2 Acceptor = Carotenoid-chi-end-group + 2 a reduced two electron carrier
Not balanced or not checked.

The same reaction in each source database:
- ModelSEED rxn47677: 2 Acceptor + Carotenoid-beta-end-group = 2 Donor-H2 + Carotenoid-chi-end-group
